# hsa-miR-4419a

Organism: Homo sapiens
Source: miRTarBase
Content: experimentally tested microRNA to target interactions; genes are those of the organism named

Weak evidence from HITS-CLIP, PMID 19536157 (6):
ATP6V1A, RRM2, SLC2A8, PRDM12, IFRD1, ING5

Weak evidence from HITS-CLIP, PMID 23313552 (4):
ATXN7L3B, CAPZA1, GSN, IFNAR2

Weak evidence from HITS-CLIP, PMID 23706177 (1):
- MED28 (mediator complex subunit 28)

Weak evidence from HITS-CLIP, PMID 23824327 (7):
ACTR2, MORC4, MRM3, NAV1, OMA1, SCIMP, SLC11A1

Weak evidence from HITS-CLIP, PMID 24906430 (1):
BTBD9

Weak evidence from HITS-CLIP, PMID 27418678 (3):
ACTC1, ADAMTS17, NKAIN1

Weak evidence from PAR-CLIP, PMID 20371350 (16):
- SLC27A1 (solute carrier family 27 member 1)
- TRIM67 (tripartite motif containing 67)
- SLC7A5 (solute carrier family 7 member 5)
- FMNL3 (formin like 3)
- HES6 (hes family bHLH transcription factor 6)
- SAMD14 (sterile alpha motif domain containing 14)
- OTUD7B (OTU deubiquitinase 7B)
- MED26 (mediator complex subunit 26)
- GOSR1 (golgi SNAP receptor complex member 1)
- ATP6V1B1 (ATPase H+ transporting V1 subunit B1)
- RRP7A (ribosomal RNA processing 7 homolog A)
- NCAPH (non-SMC condensin I complex subunit H)
- HRH2 (histamine receptor H2)
- LRRC3C (leucine rich repeat containing 3C)
- GPR173 (G protein-coupled receptor 173)
- RPH3A (rabphilin 3A)

Weak evidence from PAR-CLIP, PMID 21572407 (6):
DCAF7 NKIRAS2 RPS6KA5 TMEM138 TRAPPC2 UBXN2B

Weak evidence from PAR-CLIP, PMID 22012620 (5):
VSTM5, RPRD2, AGK, ZNF385A, EDA2R

Weak evidence from PAR-CLIP, PMID 22100165 (10):
- CDH7 (cadherin 7)
- HDIP1 (HDAC and MIER1 interacting protein 1)
- MED30 (mediator complex subunit 30)
- OSBP (oxysterol binding protein)
- RAB6B (RAB6B, member RAS oncogene family)
- SH3BP5L (SH3 binding domain protein 5 like)
- SLC25A44 (solute carrier family 25 member 44)
- SMOC1 (SPARC related modular calcium binding 1)
- TCN2 (transcobalamin 2)
- ZDHHC3 (zDHHC palmitoyltransferase 3)

Weak evidence from PAR-CLIP, PMID 22291592 (3):
TAGLN, DYRK1B, TMEM119

Weak evidence from PAR-CLIP, PMID 23446348 (6):
- TMEM167A (transmembrane protein 167A)
- ARL5B (ARF like GTPase 5B)
- NRF1 (nuclear respiratory factor 1)
- POLR2F (RNA polymerase II, I and III subunit F)
- UBL4A (ubiquitin like 4A)
- WBP2 (WW domain binding protein 2)

Weak evidence from PAR-CLIP, PMID 23592263 (145):
- SLC35H1 (solute carrier family 35 member H1)
- MATCAP1 (microtubule associated tyrosine carboxypeptidase 1)
- NKD1 (NKD inhibitor of Wnt signaling pathway 1)
- IL2RB (interleukin 2 receptor subunit beta)
- ARHGAP31 (Rho GTPase activating protein 31)
- NLGN2 (neuroligin 2)
- ATP2A3 (ATPase sarcoplasmic/endoplasmic reticulum Ca2+ transporting 3)
- PITPNM3 (PITPNM family member 3)
- RNF157 (ring finger protein 157)
- PLEKHG2 (pleckstrin homology and RhoGEF domain containing G2)
- HOXC4 (homeobox C4)
- PRR12 (proline rich 12)
- IGFBP4 (insulin like growth factor binding protein 4)
- PSME3 (proteasome activator subunit 3)
- ASB16 (ankyrin repeat and SOCS box containing 16)
- HACE1 (HECT domain and ankyrin repeat containing E3 ubiquitin protein ligase 1)
- ZNF710 (zinc finger protein 710)
- TNRC6B (trinucleotide repeat containing adaptor 6B)
- AGO2 (argonaute RISC catalytic component 2)
- RNF111 (ring finger protein 111)
- ANKHD1-EIF4EBP3 (ANKHD1-EIF4EBP3 readthrough)
- KHSRP (KH-type splicing regulatory protein)
- HMGA1 (high mobility group AT-hook 1)
- ZNF740 (zinc finger protein 740)
- CNOT6L (CCR4-NOT transcription complex subunit 6 like)
- ATP6V1F (ATPase H+ transporting V1 subunit F)
- EN2 (engrailed homeobox 2)
- NRG4 (neuregulin 4)
- ADD2 (adducin 2)
- GLYR1 (glyoxylate reductase 1 homolog)
- DLX6 (distal-less homeobox 6)
- CHTF8 (chromosome transmission fidelity factor 8)
- FAAH (fatty acid amide hydrolase)
- YAE1 (YAE1 maturation factor of ABCE1)
- NFAT5 (nuclear factor of activated T cells 5)
- HOXB5 (homeobox B5)
- CHRDL1 (chordin like 1)
- ASTN2 (astrotactin 2)
- HLA-A (major histocompatibility complex, class I, A)
- IP6K1 (inositol hexakisphosphate kinase 1)
- DCX (doublecortin)
- KCNA5 (potassium voltage-gated channel subfamily A member 5)
- PAX5 (paired box 5)
- C20orf96 (chromosome 20 open reading frame 96)
- NOVA2 (NOVA alternative splicing regulator 2)
- IQSEC2 (IQ motif and Sec7 domain ArfGEF 2)
- TRAF6 (TNF receptor associated factor 6)
- TPM2 (tropomyosin 2)
- PNPLA6 (patatin like domain 6, lysophospholipase)
- LINC00598 (long independently transcribed non-coding RNA 598)
- SUGT1 (SGT1 assembly cochaperone of MIS12 kinetochore complex)
- CD3E (CD3 epsilon subunit of T-cell receptor complex)
- RAB5B (RAB5B, member RAS oncogene family)
- SLC22A23 (solute carrier family 22 member 23)
- UBE2S (ubiquitin conjugating enzyme E2 S)
- ZXDB (zinc finger X-linked duplicated B)
- LINC02691 (long independently transcribed non-coding RNA 2691)
- GPR107 (G protein-coupled receptor 107)
- CSTF1 (cleavage stimulation factor subunit 1)
- EIF4EBP3 (eukaryotic translation initiation factor 4E binding protein 3)
- AK2 (adenylate kinase 2)
- PDE4A (phosphodiesterase 4A)
- G3BP1 (G3BP stress granule assembly factor 1)
- ZNF70 (zinc finger protein 70)
- PARP11 (poly(ADP-ribose) polymerase family member 11)
- SRCIN1 (SRC kinase signaling inhibitor 1)
- STARD3 (StAR related lipid transfer domain containing 3)
- NDUFA5 (NADH:ubiquinone oxidoreductase subunit A5)
- ZNF134 (zinc finger protein 134)
- GATA6 (GATA binding protein 6)
- WNT3 (Wnt family member 3)
- TLE3 (TLE family member 3, transcriptional corepressor)
- SORCS2 (sortilin related VPS10 domain containing receptor 2)
- TPM3 (tropomyosin 3)
- HDLBP (high density lipoprotein binding protein)
- NFIX (nuclear factor I X)
- TSPYL4 (TSPY like 4)
- HYOU1 (hypoxia up-regulated 1)
- CREB3L2 (cAMP responsive element binding protein 3 like 2)
- AIP (AHR interacting HSP90 co-chaperone)
- FKBP5 (FKBP prolyl isomerase 5)
- REXO2 (RNA exonuclease 2)
- ARHGEF6 (Rac/Cdc42 guanine nucleotide exchange factor 6)
- PEDS1-UBE2V1 (PEDS1-UBE2V1 readthrough)
- ENTPD7 (ectonucleoside triphosphate diphosphohydrolase 7)
- SUMO1 (small ubiquitin like modifier 1)
- ARF3 (ARF GTPase 3)
- ACTR3B (actin related protein 3B)
- TJP3 (tight junction protein 3)
- ZC3H12B (zinc finger CCCH-type containing 12B)
- SIX3 (SIX homeobox 3)
- SLC29A1 (solute carrier family 29 member 1 (Augustine blood group))
- HAP1 (huntingtin associated protein 1)
- SFT2D2 (SFT2 domain containing 2)
- RAB7A (RAB7A, member RAS oncogene family)
- MLXIP (MLX interacting protein)
- MAT1A (methionine adenosyltransferase 1A)
- DUSP7 (dual specificity phosphatase 7)
- MYBL1 (MYB proto-oncogene like 1)
- CTDSP2 (CTD small phosphatase 2)
- ALS2CL (ALS2 C-terminal like)
- GCDH (glutaryl-CoA dehydrogenase)
- KIAA0513 (KIAA0513)
- DPF1 (double PHD fingers 1)
- UBE2V1 (ubiquitin conjugating enzyme E2 V1)
- RARA (retinoic acid receptor alpha)
- NCOR2 (nuclear receptor corepressor 2)
- SP2 (Sp2 transcription factor)
- TMEM37 (transmembrane protein 37)
- EPB41L1 (erythrocyte membrane protein band 4.1 like 1)
- MRE11 (MRE11 double strand break repair nuclease)
- UBA1 (ubiquitin like modifier activating enzyme 1)
- HHIP (hedgehog interacting protein)
- GATAD2A (GATA zinc finger domain containing 2A)
- SNU13 (small nuclear ribonucleoprotein 13)
- CCND2 (cyclin D2)
- HOXB13 (homeobox B13)
- TUBB2A (tubulin beta 2A class IIa)
- NTN1 (netrin 1)
- PEDS1 (plasmanylethanolamine desaturase 1)
- NOL10 (nucleolar protein 10)
- SHISAL1 (shisa like 1)
- TBC1D25 (TBC1 domain family member 25)
- TP53 (tumor protein p53)
- ZBTB7B (zinc finger and BTB domain containing 7B)
- BCL2L1 (BCL2 like 1)
- TMPRSS5 (transmembrane serine protease 5)
- MYH14 (myosin heavy chain 14)
- TMEM63A (transmembrane protein 63A)
- CLSTN1 (calsyntenin 1)
- ZNF619 (zinc finger protein 619)
- UBN2 (ubinuclein 2)
- NAV2 (neuron navigator 2)
- PSMD11 (proteasome 26S subunit, non-ATPase 11)
- FBXO44 (F-box protein 44)
- MIMS1 (mitochondrial inner membrane structural 1)
- CNBP (CCHC-type zinc finger nucleic acid binding protein)
- C10orf55 (chromosome 10 putative open reading frame 55)
- DNLZ (DNL-type zinc finger)
- CDK14 (cyclin dependent kinase 14)
- KCTD2 (potassium channel tetramerization domain containing 2)
- GFRA1 (GDNF family receptor alpha 1)
- GRB2 (growth factor receptor bound protein 2)
- PPFIA3 (PPFI scaffold protein A3)
- SLC2A4 (solute carrier family 2 member 4)

Weak evidence from PAR-CLIP, PMID 23708386 (1):
UCP2

Weak evidence from PAR-CLIP, PMID 24398324 (10):
- LONRF3 (LON peptidase N-terminal domain and ring finger 3)
- SBK1 (SH3 domain binding kinase 1)
- CCDC88A (coiled-coil and HOOK domain protein 88A)
- GIGYF1 (GRB10 interacting GYF protein 1)
- MAG (myelin associated glycoprotein)
- HOXC6 (homeobox C6)
- IKBKG (inhibitor of nuclear factor kappa B kinase regulatory subunit gamma)
- ZCCHC3 (zinc finger CCHC-type containing 3)
- CCDC50 (coiled-coil domain containing 50)
- CHRM3 (cholinergic receptor muscarinic 3)

Weak evidence from PAR-CLIP, PMID 26701625 (65):
- ADGRF2P (adhesion G protein-coupled receptor F2, pseudogene)
- ANKRD52 (ankyrin repeat domain 52)
- AP2M1 (adaptor related protein complex 2 subunit mu 1)
- ARHGAP39 (Rho GTPase activating protein 39)
- BICDL1 (BICD family like cargo adaptor 1)
- CAPN1 (calpain 1)
- CBX2 (chromobox 2)
- CEBPB (CCAAT enhancer binding protein beta)
- CTDSP1 (CTD small phosphatase 1)
- DDR1 (discoidin domain receptor tyrosine kinase 1)
- DUSP14 (dual specificity phosphatase 14)
- ECE1 (endothelin converting enzyme 1)
- ELFN2 (extracellular leucine rich repeat and fibronectin type III domain containing 2)
- FGFR1 (fibroblast growth factor receptor 1)
- FOXK1 (forkhead box K1)
- GTF3C1 (general transcription factor IIIC subunit 1)
- H1-0 (H1.0 linker histone)
- HNRNPA0 (heterogeneous nuclear ribonucleoprotein A0)
- HPCAL1 (hippocalcin like 1)
- HS6ST1 (heparan sulfate 6-O-sulfotransferase 1)
- IST1 (IST1 factor associated with ESCRT-III)
- KMT2D (lysine methyltransferase 2D)
- LASP1 (LIM and SH3 protein 1)
- LSM2 (LSM2 homolog, U6 small nuclear RNA and mRNA degradation associated)
- MICOS10-NBL1 (MICOS10-NBL1 readthrough)
- MKNK2 (MAPK interacting serine/threonine kinase 2)
- MLF2 (myeloid leukemia factor 2)
- MSN (moesin)
- NBL1 (NBL1, DAN family BMP antagonist)
- NFE2L1 (NFE2 like bZIP transcription factor 1)
- NHERF1 (NHERF family PDZ scaffold protein 1)
- NIBAN2 (niban apoptosis regulator 2)
- NR1H2 (nuclear receptor subfamily 1 group H member 2)
- NTSR1 (neurotensin receptor 1)
- OGDH (oxoglutarate dehydrogenase)
- PGAP4 (post-GPI attachment to proteins GalNAc transferase 4)
- PLXNA1 (plexin A1)
- PPP1R13L (protein phosphatase 1 regulatory subunit 13 like)
- PPP1R9B (protein phosphatase 1 regulatory subunit 9B)
- PTPA (protein phosphatase 2 phosphatase activator)
- RBM38 (RNA binding motif protein 38)
- S100A16 (S100 calcium binding protein A16)
- SEC16A (SEC16 homolog A, endoplasmic reticulum export factor)
- SENP2 (SUMO specific peptidase 2)
- SFN (stratifin)
- SH3BP1 (SH3 domain binding protein 1)
- SLC6A17 (solute carrier family 6 member 17)
- SNX11 (sorting nexin 11)
- SPEF1 (sperm flagellar and cilia associated 1)
- SPRY4 (sprouty RTK signaling antagonist 4)
- SRF (serum response factor)
- SSU72 (SSU72 homolog, RNA polymerase II CTD phosphatase)
- STX1A (syntaxin 1A)
- TK1 (thymidine kinase 1)
- TMEM127 (transmembrane protein 127)
- TMEM51 (transmembrane protein 51)
- TRAF7 (TNF receptor associated factor 7)
- TRAPPC10 (trafficking protein particle complex subunit 10)
- TRIR (telomerase RNA component interacting RNase)
- TUBB (tubulin beta class I)
- UBE2D3 (ubiquitin conjugating enzyme E2 D3)
- UBR4 (ubiquitin protein ligase E3 component n-recognin 4)
- UNC93B1 (unc-93B1 regulator of TLR signaling)
- YWHAZ (tyrosine 3-monooxygenase/tryptophan 5-monooxygenase activation protein zeta)
- ZC3H7B (zinc finger CCCH-type containing 7B)

Weak evidence from PAR-CLIP, PMID 27292025 (12):
- ARL6IP1 (ARL6 interacting reticulophagy regulator 1)
- BROX (BRO1 domain and CAAX motif containing)
- G6PC3 (glucose-6-phosphatase catalytic subunit 3)
- IGSF8 (immunoglobulin superfamily member 8)
- LNPEP (leucyl and cystinyl aminopeptidase)
- MARVELD1 (MARVEL domain containing 1)
- PHB2 (prohibitin 2)
- RPL23A (ribosomal protein L23a)
- SERPINA1 (serpin family A member 1)
- SIGLEC10 (sialic acid binding Ig like lectin 10)
- VSTM4 (V-set and transmembrane domain containing 4)
- ZIC2 (Zic family zinc finger 2)
